Pcdhga8
Organism: Mus musculus

Ligands in cell-cell communication lists:
- Pcdhga8: listed by CellChatDB v2, ConnectomeDB2025; PCDH signalling; cell-cell contact; PMID 35253643, 32694982, 25171406